Organism: Onobrychis viciifolia (Common sainfoin)

Member: Chalcone synthase, gene CHS, UniProt O22586, EC 2.3.1.74
  (E)-4-coumaroyl-CoA + 3 malonyl-CoA + 3 H(+) = 2',4,4',6'-tetrahydroxychalcone + 3 CO2 + 4 CoA [RHEA:11128]
  Function: The primary product of this enzyme is 4,2',4',6'-tetrahydroxychalcone (also termed naringenin-chalcone or chalcone) which can under specific conditions spontaneously isomerize into naringenin.

Pathway: flavonoid biosynthesis (secondary metabolite biosynthesis) in Onobrychis viciifolia (Common sainfoin).
